# CATSPER4+CATSPERD
Organism: Homo sapiens
Identifier: complex of Q7RTX7_Q86XM0

Regulation collected from pathway and interaction resources:
- Signalling regulators without a cited paper, each acts on CATSPER4+CATSPERD: HSD3B1 [CellChatDB, CellPhoneDB]

Intercellular roles and location: cell surface ligand, receptor, transmembrane